MNXR123913: THTOREDUCT-RXN.c

Reaction: tetrahydrothiophene (MNXM22022) + Acceptor (MNXM8975) + H2O (WATER) = tetrahydrothiophene 1-oxide (MNXM22023) + a reduced two electron carrier (MNXM36)
Not balanced or not checked.
EC numbers: 1.8.4

The same reaction in each source database:
- MetaCyc THTOREDUCT-RXN: tetrahydrothiophene 1-oxide + a reduced two electron carrier => tetrahydrothiophene + an oxidized electron carrier + H2O
- ModelSEED rxn27325 (THTOREDUCT-RXN.c): Donor-H2 + tetrahydrothiophene 1-oxide = H2O + Acceptor + tetrahydrothiophene
- ModelSEED rxn27326 (THTOREDUCT-RXN.e): Donor-H2 + tetrahydrothiophene 1-oxide = H2O + Acceptor + tetrahydrothiophene
- ModelSEED rxn27327 (THTOREDUCT-RXN.p): Donor-H2 + tetrahydrothiophene 1-oxide = H2O + Acceptor + tetrahydrothiophene
